RPN2 (SGD:S000001337)
Organism: Saccharomyces cerevisiae S288C
Type: Gene Ontology causal activity model

Annotated activities:
- RPN2 acts in ubiquitin-dependent protein catabolic process [mutant phenotype: PMID 7565784]
- RPN2 acts in proteasome assembly [genetic interaction: PMID 17911101]
- RPN2 has ubiquitin protein ligase binding; input UBR1 [physical interaction: PMID 10688918]
Other statements:
- RPN2 (contributes to endopeptidase activity) [mutant phenotype: PMID 7565784]
- RPN2 (located in nucleus) [direct assay: PMID 15210724]
- RPN2 (located in proteasome storage granule) [direct assay: PMID 18504300]
- RPN2 (part of proteasome regulatory particle, base subcomplex) [direct assay: PMID 9741626]